6-bromo-3-methylthieno(3,2-b)thiophene-2-carboxylic acid
Homo sapiens, Comparative Toxicogenomics Database, MeSH C568965

Interactions in context:
- 6-bromo-3-methylthieno(3,2-b)thiophene-2-carboxylic acid binds to and results in increased activity of GPR35 protein (PMID 21950657)
